Type: protein
Organism: Homo sapiens

Targets:
1. [this protein] up-regulates the activity of CD226 by binding. PMID 30591568
2. [this protein] up-regulates the activity of TIGIT by binding. PMID 30591568

Regulator: PVR
Identifier: P15151
Protein name: Poliovirus receptor